Cd96
Organism: Mus musculus
Protein name: T-cell surface protein tactile

Receptors in cell-cell communication lists:
1. Pvr: listed by Baccin 2020, CellChatDB v2, ConnectomeDB2025; CD96 signalling; cell-cell contact; membrane ligand; curators' verdict: correct; PMID 15034010, 17971293, 29721390
2. Nectin1 (Nectin-1): listed by ConnectomeDB2025; inferred from the human pair; PMID 30759143